Compound: 10beta-Hydroxy-6beta-isobutyrylfuranoeremophilane
KEGG compound C09685

Properties
Formula: C19H28O4
Exact mass: 320.1988
Mol weight: 320.42

Classification
Phytochemical compounds > Terpenoids > Sesquiterpenoids (C15) > Others

Cross-references
CAS: 60410-89-1
PubChem: 11875
ChEBI: 709
KNApSAcK: C00003148
NIKKAJI: J40.236B
